Signaling pathway of DEPTOR regulation of angiogenesis
Regulatory role of DEPTOR-mediated cellular autophagy and mitochondrial reactive oxygen species in angiogenesis in multiple myeloma. Jizhen Wang, et al. Int J Mol Med. 2021 Feb;47(2):643-658. PMC7797453, F7
